yfjPO
Bacillus subtilis 168, DBTBS 4.1

Genes
Genes Synonyms Direction Genome position Function COG ID
yfjP
+ 872425..873288 COG0122L
yfjO
+ 873402..874802 COG2265J

Operon evidence: Northern blotting
Reference: BSORF

Promoters

No Data

Terminator

Terminator sequence Absolute position Position from stop codon Free energy [kcal/mol] Downstream of
AATAAGACCTGGATTTCGGTAAAATAAACAATTCCGATTTCCGGGTCTTTTTCGTGCGCAGC
     >>>>>>>>>>>>>>>>>         <<<<<<<<<<<<<<<<
874842..874883
40..81
-21.8
yfjO
